MFM1 (SGD:S000005981)
GO-CAM causal activity model. Organism: Saccharomyces cerevisiae S288C.

Annotated activities:
- MFM1 has magnesium ion transmembrane transporter activity [mutant phenotype: PMID 11254124]
- MFM1 acts in mitochondrial magnesium ion transmembrane transport [mutant phenotype: PMID 11254124]
Other statements:
- MFM1 (located in mitochondrial inner membrane) [direct assay: PMID 11254124]